SLC38A4
Organism: Homo sapiens
Protein name: Sodium-coupled neutral amino acid transporter 4

Ligands in cell-cell communication lists:
L-Arginine: listed by MEBOCOST; metabolite transporter
L-Histidine: listed by MEBOCOST; metabolite transporter
L-Lysine: listed by MEBOCOST; metabolite transporter